Probiotics-enhanced kynurenic acid mitigates cisplatin-induced nephrotoxicity in mice
Probiotics-enhanced kynurenic acid mitigates cisplatin-induced nephrotoxicity in mice. Kangxin Li, et al. iScience. 2026 Mar 20;29(3). PMC12969009, F7

Schematic model of KYNA-mediated protection against cisplatin nephrotoxicityKYNA alleviates cisplatin-induced renal injury through multi-modal mechanisms: restoration of renal function and biomarkers, inhibition of apoptosis via Bcl-2 family rebalancing and caspase-3 suppression, attenuation of inflammation via NF-κB and MAPK pathways, and enhancement of antioxidant defenses via Nrf2 pathway activation and reduction of oxidative stress

Text mining of the figure suggests these Homo sapiens genes: CAT, GCLM, BCL2, KEAP1, BAX
Text mining of the figure suggests these Mus musculus genes: oh, Cat, Il1, Gclm, Bcl2, Keap1, Bax
